Organism: Pomoxis nigromaculatus (Black crappie) (Cantharus nigromaculatus)

Member: Cytochrome c oxidase subunit 1, gene mt-co1, UniProt P29652, EC 7.1.1.9
  4 Fe(II)-[cytochrome c] + O2 + 8 H(+)(in) => 4 Fe(III)-[cytochrome c] + 2 H2O + 4 H(+)(out) [RHEA:11436]
  Cofactors: heme, Cu cation
  Location: Mitochondrion inner membrane; Multi-pass membrane protein
  Function: Component of the cytochrome c oxidase, the last enzyme in the mitochondrial electron transport chain which drives oxidative phosphorylation. The respiratory chain contains 3 multisubunit complexes succinate dehydrogenase (complex II, CII), ubiquinol-cytochrome c oxidoreductase (cytochrome b-c1 complex, complex III, CIII) and cytochrome c oxidase (complex IV, CIV), that cooperate to transfer electrons derived from NADH and succinate to molecular oxygen, creating an electrochemical gradient over the inner membrane that drives transmembrane transport and the ATP synthase. Cytochrome c oxidase is the component of the respiratory chain that catalyzes the reduction of oxygen to water. Electrons originating from reduced cytochrome c in the intermembrane space (IMS) are transferred via the dinuclear copper A center (CU(A)) of subunit 2 and heme A of subunit 1 to the active site in subunit 1, a binuclear center (BNC) formed by heme A3 and copper B (CU(B)). The BNC reduces molecular oxygen to 2 water molecules using 4 electrons from cytochrome c in the IMS and 4 protons from the mitochondrial matrix.
  Evidence for the pathway: by similarity

Pathway: oxidative phosphorylation (energy metabolism) in Pomoxis nigromaculatus (Black crappie) (Cantharus nigromaculatus).
